Subtilase cytotoxin subunit A (gene SUBA, UniProt Q6EZC2, HMDBP12162)

Organism: Escherichia coli
EC: 3.4.21.-
Specific function: Protease subunit of subtilase cytotoxin SubAB5 (PubMed:17024087). An endoprotease specific for host endoplasmic reticulum (ER) chaperone BiP/HSPA5, has no activity on human HSP70 or HSPA8 (PubMed:17024087). Cleaves between 'Leu-416' and 'Leu-417' of BiP/HSPA5 in the hinge between BiP's ATPase and protein-binding domains (PubMed:17024087). This induces host ER stress response and eventual cell death (PubMed:18005237, PubMed:18433465). Culture supernatant of E.coli expressing both subA and subB are toxic for Vero cells (African green monkey kidney cell line), Chinese hamster ovary cells and Hct-8 cells (human colonic epithelial cell line); the subunits are not toxic individually (PubMed:15226357). Purified SubAB5 is highly toxic, <0.1 pg is able to kill at least 50% of 30'000 Vero cells in a microtiter plate assay after 3 days; no cytotoxicity is seen at 24 hours (PubMed:15226357). Preabsorption with cells expressing a ganglioside GM2 mimic reduced cytotoxicity of SubAB5 by 93% in the Vero cytotoxicity assay (PubMed:15226357). Intraperitoneal injection of 200 ng of purified SubAB5 kills mice; the higher the dose the faster the mice die. Animals injected intraperitoneally with purified SubAB5 have microvascular thrombi in the brain and other organs, including the renal tubules and glomeruli (PubMed:15226357). Injection induces an unfolded response in mice (PubMed:17024087). Mice fed E.coli cells expressing cloned SubAB5 experience drastic weight loss and appear ill and lethargic (PubMed:15226357). Protein synthesis in Vero cells is transiently inhibited by SubAB5; both subunits are required for this effect (PubMed:17101670, PubMed:18005237, PubMed:18433465). Inhibition of protein synthesis is prevented by brefeldin A; cells are arrested in the G1 phase (PubMed:18005237). SubAB5 at 100 ng/ml induced caspase-dependent apoptosis in Vero cells through mitochondrial membrane damage (PubMed:19380466).
Domains: Peptidase_S8 (PF00082)

Associated metabolites
Ganglioside GM2

Gene Ontology
Biological process: pathogenesis
Cellular component: host cell endoplasmic reticulum lumen; host cell cytosol; extracellular region
Molecular function: serine-type endopeptidase activity; toxin activity

References
PMID 11598075, PMID 17101670, PMID 15226357, PMID 18042253